Ksr2 (MGI:MGI:3610315)
Organism: Mus musculus
Type: Gene Ontology causal activity model

Annotated activities:
- Ksr2 has MAP kinase scaffold activity [direct assay: PMID 19560418]
- Ksr2 has mitogen-activated protein kinase kinase binding [direct assay: PMID 19560418]
- Ksr2 acts causally upstream of or within calcium-mediated signaling [genetic interaction: PMID 19560418]
- Ksr2 acts causally upstream of or within positive regulation of MAPK cascade [direct assay: PMID 19560418]
- Ksr2 has protein binding; input Ppp3ca [physical interaction: PMID 19560418]
Other statements:
- Ksr2 (located in cytosol) [direct assay: PMID 19560418]
- Ksr2 (located in plasma membrane) [direct assay: PMID 19560418]